Organism: Vibrio cholerae serotype O1 (strain ATCC 39541 / Classical Ogawa 395 / O395)

Sub-pathway: malonyl-CoA from acetyl-CoA
Step 1 of 1: Acetyl-coenzyme A carboxylase carboxyl transferase subunit alpha, gene accA (VC0395_A1835), UniProt A5F624, EC 2.1.3.15
  N(6)-carboxybiotinyl-L-lysyl-[protein] + acetyl-CoA = N(6)-biotinyl-L-lysyl-[protein] + malonyl-CoA [RHEA:54728]
  Location: Cytoplasm
  Evidence for the pathway: by sequence model
Step 1 of 1: Acetyl-coenzyme A carboxylase carboxyl transferase subunit beta, gene accD (VC0395_A0521), UniProt A5F2T5, EC 2.1.3.15
  N(6)-carboxybiotinyl-L-lysyl-[protein] + acetyl-CoA = N(6)-biotinyl-L-lysyl-[protein] + malonyl-CoA [RHEA:54728]
  Cofactors: Zn(2+)
  Location: Cytoplasm
  Function: Component of the acetyl coenzyme A carboxylase (ACC) complex. Biotin carboxylase (BC) catalyzes the carboxylation of biotin on its carrier protein (BCCP) and then the CO(2) group is transferred by the transcarboxylase to acetyl-CoA to form malonyl-CoA.
  Evidence for the pathway: by sequence model

Pathway: malonyl-CoA biosynthesis (lipid metabolism) in Vibrio cholerae serotype O1 (strain ATCC 39541 / Classical Ogawa 395 / O395).
